Organism: Sulfurihydrogenibium sp. (strain YO3AOP1)

Sub-pathway: L-seryl-tRNA(Sec) from L-serine and tRNA(Sec)
Step 1 of 1: Serine--tRNA ligase, gene serS (SYO3AOP1_1195), UniProt B2VA33, EC 6.1.1.11
  tRNA(Ser) + L-serine + ATP = L-seryl-tRNA(Ser) + AMP + diphosphate + H(+) [RHEA:12292]
  tRNA(Sec) + L-serine + ATP = L-seryl-tRNA(Sec) + AMP + diphosphate + H(+) [RHEA:42580]
  Location: Cytoplasm
  Evidence for the pathway: by sequence model

Pathway: selenocysteinyl-tRNA(Sec) biosynthesis (aminoacyl-trna biosynthesis) in Sulfurihydrogenibium sp. (strain YO3AOP1).
